Reaction: 1-Hydroxypyrene + Oxygen <=> 1-Hydroxypyrene-6,7-oxide + H2O
KEGG reaction R09171

[Equation]
1-Hydroxypyrene + Oxygen <=> 1-Hydroxypyrene-6,7-oxide + H2O

[Compounds]
  H2O (C00001, H2O)
  Oxygen (C00007, O2)
  1-Hydroxypyrene (C14519, C16H10O)
  1-Hydroxypyrene-6,7-oxide (C18265, C16H10O2)

[Substrate-product pairs]
  1-Hydroxypyrene / 1-Hydroxypyrene-6,7-oxide (RC01445)

[Pathways]
  Polycyclic aromatic hydrocarbon degradation (map00624)
  Microbial metabolism in diverse environments (map01120)

[Enzymes]
  (EC 1.14.-.-)

[Comment]
  1-hydroxypyrene 6,7-monooxygenase
